NRBP1 (nuclear receptor binding protein 1)
Signalling relations curated in SPIKE. Organism: Homo sapiens.

- Interacts with: RAC3 (IP) [PMID 16189514]; RIBC2 (IP) [PMID 16189514]; TSC22D1 (Y2H) [PMID 17145710, 17353931]; AR (IP) [PMID 17727679]; TSC22D4 (IP) [PMID 16189514, 16713569]; LRIF1 (Y2H) [PMID 16169070]; MLF1 (IP) [PMID 16189514]